Sprr1a (MGI:MGI:106660)
GO-CAM causal activity model. Organism: Mus musculus.

Other statements:
- Sprr1a (located in cell periphery (part of keratinocyte; part of epidermis granular layer)) [PMID 11698679]